Pyridoxal 5'-phosphate biosynthesis in Francisella tularensis subsp. holarctica (strain FTNF002-00 / FTA)

Class: Cofactor biosynthesis

Member: Pyridoxal 5'-phosphate synthase subunit PdxS, gene pdxS (FTA_1631), UniProt A7NDQ3, EC 4.3.3.6
  aldehydo-D-ribose 5-phosphate + D-glyceraldehyde 3-phosphate + L-glutamine = pyridoxal 5'-phosphate + L-glutamate + phosphate + 3 H2O + H(+) [RHEA:31507]
  Function: Catalyzes the formation of pyridoxal 5'-phosphate from ribose 5-phosphate (RBP), glyceraldehyde 3-phosphate (G3P) and ammonia. The ammonia is provided by the PdxT subunit. Can also use ribulose 5-phosphate and dihydroxyacetone phosphate as substrates, resulting from enzyme-catalyzed isomerization of RBP and G3P, respectively.
  Evidence for the pathway: by sequence model
Member: Pyridoxal 5'-phosphate synthase subunit PdxT, gene pdxT (FTA_1630), UniProt A7NDQ2, EC 4.3.3.6, 3.5.1.2
  aldehydo-D-ribose 5-phosphate + D-glyceraldehyde 3-phosphate + L-glutamine = pyridoxal 5'-phosphate + L-glutamate + phosphate + 3 H2O + H(+) [RHEA:31507]
  L-glutamine + H2O = L-glutamate + NH4(+) [RHEA:15889]
  Function: Catalyzes the hydrolysis of glutamine to glutamate and ammonia as part of the biosynthesis of pyridoxal 5'-phosphate. The resulting ammonia molecule is channeled to the active site of PdxS.
  Evidence for the pathway: by sequence model
